Organism: Saccharomyces cerevisiae S288C
Source: CYC2008 curated catalogue

Subunits:
1. ESP1
2. PDS1

Method: Affinity Capture-Western
References: PMID 9635435

Complex: Esp1p/Pds1p complex